D-alanine degradation in Acinetobacter baumannii (strain AB307-0294)

Class: Amino-acid degradation

Sub-pathway: NH(3) and pyruvate from D-alanine
Step 1 of 1: D-amino acid dehydrogenase, gene dadA (ABBFA_003422), UniProt B7H2E9, EC 1.4.99.-
  a D-alpha-amino acid + A + H2O = a 2-oxocarboxylate + AH2 + NH4(+) [RHEA:18125]
  Cofactors: FAD
  Function: Oxidative deamination of D-amino acids.
